Possible Homo sapiens genes, matched automatically to the figure's text: TFAM, BAX, CGAS
Possible Mus musculus genes, matched automatically to the figure's text: Tfam, Bax, Cgas

Caption: mtDNA leakage plays a key role in cisplatin-induced kidney inflammation. The damaged mitochondria can result in cGAS-STINF-NF-kB pathway activation in the renal tubules. The absence of TFAM leads to mitochondrial damage and the release of mtDNA, which mainly activates the cGAS-STING-NF-κB pathway to induce inflammatory response.
Paper: Advances in cGAS-STING Signaling Pathway and Diseases. Yuting Yang, et al. Front Cell Dev Biol. 2022;10:800393. PMC8851069, F4
Pathway figure: Advances in cGAS-STING Signaling Pathway and Diseases
